MNXR170953: very-long-chain acyl-lipid omega-9 desaturase

Reaction: 2 Fe(II)-[cytochrome b5] + O2 + a 1-hexacosanoyl-2-acyl-phosphoglycerolipid = 2 Fe(III)-[cytochrome b5] + a 1-[(17Z)-hexacos-17-enoyl]-2-acyl-phosphoglycerolipid + 2 H2O
Not balanced or not checked.
Compounds:
- Fe(II)-[cytochrome b5] (MNXM1090125; rheaG:10438)
- O2 (MNXM735438; chebi:15379), O2, charge 0, SMILES O=O
- a 1-hexacosanoyl-2-acyl-phosphoglycerolipid (MNXM742773; chebi:142019), C30H56O8P*2, charge -1, SMILES [*]OP(=O)([O-])OC[C@@H](COC(=O)CCCCCCCCCCCCCCCCCCCCCCCCC)OC([*])=O
- Fe(III)-[cytochrome b5] (MNXM1090126; rheaG:10439)
- a 1-[(17Z)-hexacos-17-enoyl]-2-acyl-phosphoglycerolipid (MNXM742774; chebi:142020), C30H54O8P*2, charge -1, SMILES [*]OP(=O)([O-])OC[C@@H](COC(=O)CCCCCCCCCCCCCCC/C=C\CCCCCCCC)OC([*])=O
- H2O (WATER; mnx:WATER), H2O, charge 0, SMILES [H]O[H]
EC numbers: 1.14.19.75 (very-long-chain acyl-lipid omega-9 desaturase)

The same reaction in each source database:
- Rhea 57600: a 1-hexacosanoyl-2-acyl-phosphoglycerolipid + 2 Fe(II)-[cytochrome b5] + O2 + 2 H(+) = a 1-[(17Z)-hexacos-17-enoyl]-2-acyl-phosphoglycerolipid + 2 Fe(III)-[cytochrome b5] + 2 H2O
